Lipids
Oryctolagus cuniculus, Comparative Toxicogenomics Database, MeSH D008055

Interactions in context:
- [Methotrexate analog binds to Lipids] which results in decreased expression of CCL2 mRNA (PMID 24065615)
- [Methotrexate analog binds to Lipids] which results in increased expression of IL10 mRNA (PMID 24065615)
- [Methotrexate analog binds to Lipids] which results in decreased expression of IL18 mRNA (PMID 24065615)
- [Methotrexate analog binds to Lipids] which results in decreased expression of IL1B mRNA (PMID 24065615)
- [Methotrexate analog binds to Lipids] which results in decreased expression of IL1B protein (PMID 24065615)
- [Methotrexate analog binds to Lipids] which results in decreased expression of MMP12 mRNA (PMID 24065615)
- [Methotrexate analog binds to Lipids] which results in decreased expression of MMP9 mRNA (PMID 24065615)
- [Methotrexate analog binds to Lipids] which results in decreased expression of TNF mRNA (PMID 24065615)
- [Methotrexate analog binds to Lipids] which results in decreased expression of TNF protein (PMID 24065615)

Effects on cell and tissue processes:
- [Methotrexate analog binds to Lipids] which results in decreased positive regulation of apoptotic process, in Aorta (PMID 24065615)
- [Methotrexate analog binds to Lipids] which results in decreased positive regulation of macrophage chemotaxis, in Aorta, Tunica Intima (PMID 24065615)
